Organism: Mammalia
Source: CORUM 5.0

Subunits:
1. ADRA2C
2. Agtr1

Complex: ADRA2C-Agtr1 complex